Curated model of A. baumannii AB5075 (BioModels MODEL2406250009): Chloroalkane and chloroalkene degradation
Organism: Acinetobacter baumannii AB5075
1 reaction and 2 genes.
The model assigns no subsystems; reactions are grouped by the KEGG pathway of their KEGG reaction, so a group may be only a fragment of its pathway.

- Formaldehyde + H2O + NAD+ → Formate + 2 H+ + NADH in the cytosol. Aldehyde dehydrogenase  formaldehyde  NAD (EC 1.2.1.46), encoded by ABUW_0046 or ABUW_2496.